MNXR204736: reaction in the MetaNetX namespace

Reaction: (3E,7Z)-decadienoyl-CoA + NADP(+) = 2,4,7-decatrienoylcoa + H(+) + NADPH
Mass and charge balanced.

The same reaction in each source database:
- VMH FAOXC103C102m: h + Nicotinamide adenine dinucleotide phosphate - reduced + 2,4,7-decatrienoylcoa => Nicotinamide adenine dinucleotide phosphate + 3,7-decadienoylcoa
- VMH FAOXC103C102x: h + Nicotinamide adenine dinucleotide phosphate - reduced + 2,4,7-decatrienoylcoa => Nicotinamide adenine dinucleotide phosphate + 3,7-decadienoylcoa
